Tetrahydrofolate interconversion in Thermoanaerobacter sp. (strain X514)

Class: One-carbon metabolism

Member: Formate--tetrahydrofolate ligase, gene fhs (Teth514_0795), UniProt B0K5A5, EC 6.3.4.3
  (6S)-5,6,7,8-tetrahydrofolate + formate + ATP = (6R)-10-formyltetrahydrofolate + ADP + phosphate [RHEA:20221]
  Evidence for the pathway: by sequence model
Member: Serine hydroxymethyltransferase, gene glyA (Teth514_1008), UniProt B0K631, EC 2.1.2.1
  (6R)-5,10-methylene-5,6,7,8-tetrahydrofolate + glycine + H2O = (6S)-5,6,7,8-tetrahydrofolate + L-serine [RHEA:15481]
  Cofactors: pyridoxal 5'-phosphate
  Location: Cytoplasm
  Evidence for the pathway: by sequence model
